POLR2A: innate immunity interactions
Curated in InnateDB. Organism: Homo sapiens.

EED interacts with POLR2A (physical association). anti bait coimmunoprecipitation, epithelial cell, prostate gland, PMID 24457600; affinity chromatography technology, PMID 24457600
IL12B interacts with POLR2A (transcriptional regulation; IL12B dna). chromatin immunoprecipitation assay, macrophage, PMID 24012417
IL6 interacts with POLR2A (transcriptional regulation; IL6 dna). chromatin immunoprecipitation assay, macrophage, PMID 24012417
POLR2A interacts with FUT7 (physical association; FUT7 dna). chromatin immunoprecipitation assay, T cell, T-lymphocyte cell line, PMID 17075044
POLR2A interacts with IFNA4 (physical association; IFNA4 dna). chromatin immunoprecipitation assay, monocyte, peripheral blood, PMID 25002588
POLR2A interacts with IL6 (physical association; IL6 dna). chromatin immunoprecipitation assay, monocyte, peripheral blood, PMID 25002588
POLR2A interacts with MIR125B2 (physical association; MIR125B2 dna). chromatin immunoprecipitation assay, epithelial cell, prostate cancer cell line, PMID 25728837
POLR2A interacts with MIR133B (physical association; MIR133B dna). chromatin immunoprecipitation assay, epithelial cell, prostate cancer cell line, PMID 25728837
TNF interacts with POLR2A (transcriptional regulation; TNF dna). chromatin immunoprecipitation assay, macrophage, PMID 24012417